Oxygen-dependent proline hydroxylation of Hypoxia-inducible Factor Alpha

Organism: Homo sapiens
Source: Reactome R-HSA-1234176; GO: cellular response to hypoxia (GO:0071456)

Part of: Cellular response to hypoxia

HIF-alpha subunits, comprising HIF1A (Bruick and McKnight 2001, Ivan et al. 2001, Jaakkola et al. 2001), HIF2A (Percy et al. 2008, Furlow et al. 2009), and HIF3A (Maynard et al. 2003), are hydroxylated at proline residues by the prolyl hydroxylases PHD1 (EGLN2), PHD2 (EGLN1), and PHD3 (EGLN3) (Bruick and McKnight 2001, Berra et al. 2003, Hirsila et al. 2003, Metzen et al. 2003, Tuckerman et al. 2004, Appelhoff et al. 2004, Fedulova et al. 2007, Tian et al. 2011). The reaction requires molecular oxygen as a substrate and so it is inhibited by hypoxia. PHD2 (EGLN1) is predominantly cytosolic (Metzen et al. 2003) and is the key determinant in the regulation of HIF-alpha subunits by oxygen (Berra et al. 2003).
HIF-alpha subunits hydroxylated at proline residues are bound by VHL, an E3 ubiquitin ligase in a complex containing ElonginB, Elongin C, CUL2, and RBX1. VHL ubiquitinates HIF-alpha, resulting in destruction of HIF-alpha by proteolysis. Hypoxia inhibits proline hydroxylation and interaction with VHL, stabilizing HIF-alpha, which transits to the nucleus and activates gene expression.
Evidence (PubMed): 12788921, 12351678, 19208626, 17434750, 18184961, 12912907, 21335549, 11292862, 11598268, 12538644, 15247232, 12615973, 15474027, 11292861

Steps in order:

1. Nuclear PHD1,3 hydroxylates proline residues on HIF1A
Proline hydroxylases PHD1 (EGLN2) and PHD3 (EGLN3) located in the nucleus (Metzen et al. 2003) hydroxylate HIF1A at proline-402 and proline-564 (Buick and McKnight 2001, Jaakkola et al. 2001, Ivan et al. 2001, Ivan et al. 2002, Berra et al. 2003, Hirsila et al. 2003, Appelhoff et al. 2004, Tuckerman et al. 2004, Fedulova et al. 2007, Tian et al. 2011). The amount of hydroxylation occurring in the nucleus is controversial. Most hydroxylation is believed to occur in the cytosol.
Inputs: 2 2OG + HIF1A + 2 O2
Outputs: 2 CO2 + 2 SUCCA + 2xHP-HIF1A
Compartment: nucleoplasm
Enzyme or catalyst: PHD1,3, peptidyl-proline 4-dioxygenase activity
Where:
  2OG = 2-oxoglutarate(2-)
  SUCCA = succinate(2-)
  2xHP-HIF1A: with monohydroxylated proline at 402, monohydroxylated proline at 564
  PHD1,3 = any of EGLN3:AscH-:Fe2+, EGLN2:AscH-:Fe2+
  EGLN3:AscH-:Fe2+ = complex of AscH-, EGLN3, Fe2+
  AscH- = L-ascorbate
  EGLN2:AscH-:Fe2+ = complex of EGLN2, AscH-, Fe2+
Evidence (PubMed): 11598268, 12788921, 15247232, 12615973, 12351678, 17434750, 15474027, 12912907, 21335549, 11292862, 11292861
Leads to: step 4

2. Nuclear PHD1,3 hydroxylates proline residues on EPAS1 (HIF2A)
Proline hydroxylases PHD1 (EGLN2) and PHD3 (EGLN3) located in the nucleus hydroxylate HIF2A (EPAS1) at proline-405 and proline-531 (Hirsila et al. 2003, Percy et al. 2008, Furlow et al. 2009). The amount of hydroxylation occurring in the nucleus is controversial. Most hydroxylation is believed to be cytosolic.
Inputs: EPAS1 + 2 2OG + 2 O2
Outputs: 2xHP-EPAS1 + 2 CO2 + 2 SUCCA
Compartment: nucleoplasm
Enzyme or catalyst: PHD1,3, peptidyl-proline 4-dioxygenase activity
Where:
  2xHP-EPAS1: with monohydroxylated proline at 405, monohydroxylated proline at 531
Evidence (PubMed): 12788921, 12615973, 19208626, 18184961
Follows, from another pathway: Expression of EPAS1 (HIF2A) (in Transcriptional regulation of pluripotent stem cells)
Leads to: step 4

3. Nuclear PHD1,3 hydroxylates proline residues on HIF3A
Proline hydroxylases PHD1 (EGLN2) and PHD3 (EGLN3) located in the nucleus (Metzen et al. 2003) hydroxylate HIF3A at proline-492 (Hirsila et al. 2003, Maynard et al. 2003). Note that proline-492 of the reference isoform is proline-490 in isoform 2, the protein cited by Maynard et al. 2003. The amount of hydroxylation occurring in the nucleus is controversial. Most hydroxylation is believed to occur in the cytosol.
Inputs: 2OG + HIF3A + O2
Outputs: CO2 + HP-HIF3A + SUCCA
Compartment: nucleoplasm
Enzyme or catalyst: PHD1,3, peptidyl-proline 4-dioxygenase activity
Where:
  HP-HIF3A: with monohydroxylated proline at 492
Evidence (PubMed): 12538644, 12788921, 12615973
Leads to: step 4

4. Nuclear VHL:EloB,C:CUL2:RBX1 binds hydroxyprolyl-HIF-alpha
The VHL component of the VHL:ElonginB:ElonginC:CUL2:RBX1 binds HIF-alpha that have hydroxylated proline residues (Cockman et al. 2000, Ohh et al. 2000, Tanimoto et al. 2000, Jaakkola et al. 2001, Ivan et al. 2001, Yu et al. 2001, Bonicalzi et al. 2001). The VHL:HIF-alpha complex is predominantly nuclear (Lewis and Roberts 2003) however binding and degradation of HIF-alpha can also occur in the cytosol (Berra et al. 2001).
Inputs: hydroxyPro-HIF-alpha + VHL:EloB,C:CUL2:RBX1
Outputs: hydroxyPro-HIF-alpha:VHL:EloB,C:CUL2:RBX1
Compartment: nucleoplasm
Where:
  hydroxyPro-HIF-alpha = any of 2xHP-EPAS1, 2xHP-HIF1A, HP-HIF3A
  VHL:EloB,C:CUL2:RBX1 = complex of VBC Complex, RBX1, CUL2
  VBC Complex = complex of EloB, VHL, EloC
  hydroxyPro-HIF-alpha:VHL:EloB,C:CUL2:RBX1 = complex of hydroxyPro-HIF-alpha, VHL:EloB,C:CUL2:RBX1
Evidence (PubMed): 11504942, 11024059, 10823831, 11358837, 12821933, 10878807, 9122164, 10944113, 11454738, 11292862, 12101228, 11292861
Leads to: step 5

5. Nuclear VBC complex ubiquitinylates HIF-alpha
VHL is an E3 ubiquitin ligase that conjugates ubiquitin to hydroxylated HIF-alpha (Iwai et al. 1999, Kamura et al. 2000, Ohh et al. 2000, Groulx and Lee 2002, Maynard et al. 2003). VHL is predominantly cytosolic and shuttles between the cytosol and the nucleus (Lee et al. 1999, Groulx and Lee 2002). Ubiquitination and degradation of HIF-alpha can occur in both the cytosol and the nucleus (Berra et al. 2001). Upon return to normoxia from hypoxia most ubiquitinated HIF-alpha is nuclear (Groulx and Lee 2002).
Inputs: hydroxyPro-HIF-alpha:VHL:EloB,C:CUL2:RBX1 + UBE2D1,2,3:Ubiquitin
Outputs: UBE2D1,2,3 + ub-HIF-alpha:VHL:EloB,C:CUL2:RBX1
Compartment: nucleoplasm
Enzyme or catalyst: hydroxyPro-HIF-alpha:VHL:EloB,C:CUL2:RBX1, ubiquitin-protein transferase activity (active unit: VHL) (EC 6.3.2.19)
Where:
  UBE2D1,2,3:Ubiquitin = complex of UBE2D1,2,3, Ubiquitin
  UBE2D1,2,3 = any of UBE2D1, UBE2D2, UBE2D3
  Ubiquitin = any of RPS27A(1-76), UBA52(1-76), UBB(1-76), UBB(77-152), UBB(153-228), UBC(1-76), UBC(77-152), UBC(153-228), UBC(229-304), UBC(305-380), UBC(381-456), UBC(457-532), UBC(533-608), UBC(609-684)
  ub-HIF-alpha:VHL:EloB,C:CUL2:RBX1 = complex of VHL:EloB,C:CUL2:RBX1, ub-hydroxyPro-HIF-alpha
  ub-hydroxyPro-HIF-alpha = complex of Ubiquitin, hydroxyPro-HIF-alpha
Evidence (PubMed): 12538644, 10878807, 9891082, 10535940, 11454738, 10973499, 12101228
Leads to: step 6

6. ub-hydroxyPro-HIF-alpha:VHL:EloB,C:CUL2:RBX1 translocates from the nucleus to the cytosol
When hypoxic cells return to normoxia, HIF-alpha is ubiquitinated in the nucleus and exported to the cytosol (Groulx and Lee 2002). The shuttling of VHL between the nucleus and cytosol is required (Groulx and Lee 2002, Lee et al. 1999). Different cell types have different nucleocytoplasmic compartmentalization of HIF degradation (Zheng et al. 2006).
Inputs: ub-HIF-alpha:VHL:EloB,C:CUL2:RBX1 [nucleoplasm]
Outputs: ub-hydroxyPro-HIF-alpha:VHL:EloB:EloC:CUL2:RBX1 [cytosol]
Where:
  ub-hydroxyPro-HIF-alpha:VHL:EloB:EloC:CUL2:RBX1 = complex of RBX1-CUL2-EloB,C-VHL, ub-hydroxyPro-HIF-alpha
  RBX1-CUL2-EloB,C-VHL = complex of RBX1, CUL2, VBC complex
  VBC complex = complex of VHL, ELOC, ELOB
Evidence (PubMed): 9891082, 16738327, 12101228
Leads to: step 12

7. Cytosolic PHD2,3 hydroxylates proline residues on EPAS1 (HIF2A)
Proline hydroxylases PHD2 (EGLN1) and PHD3 (EGLN3) located in the cytosol (Metzen et al. 2003) hydroxylate EPAS1 (HIF2A) at proline-405 and proline-531 (Hirsila et al. 2003, Percy et al. 2008, Furlow et al. 2009). A portion of PHD3 (EGLN3) is also located in the nucleus (Rantanen et al. 2008).
Inputs: 2 O2 + 2 2OG + EPAS1
Outputs: 2 SUCCA + 2xHP-EPAS1 + 2 CO2
Compartment: cytosol
Enzyme or catalyst: PHD2,3:LIMD1,AJUBA,WTIP:VHL:EloB:EloC:CUL2:RBX1, peptidyl-proline 4-dioxygenase activity (active unit: PHD2,3)
Where:
  PHD2,3:LIMD1,AJUBA,WTIP:VHL:EloB:EloC:CUL2:RBX1 = complex of LIMD1,AJUBA,WTIP, RBX1-CUL2-EloB,C-VHL, PHD2,3
  LIMD1,AJUBA,WTIP = any of LIMD1, AJUBA, WTIP
  PHD2,3 = any of EGLN3:AscH-:Fe2+, EGLN1:AscH-:Fe2+
  EGLN1:AscH-:Fe2+ = complex of AscH-, EGLN1, Fe2+
Evidence (PubMed): 12788921, 12615973, 19208626, 18184961, 18337469
Follows, from another pathway: Expression of EPAS1 (HIF2A) (in Transcriptional regulation of pluripotent stem cells)
Leads to: step 10

8. Cytosolic PHD2,3 hydroxylates proline residues on HIF3A
Proline hydroxylases PHD2 (EGLN1) and PHD3 (EGLN3) located in the cytosol (Metzen et al. 2003) hydroxylate HIF3A at proline-492 (Hirsila et al. 2003, Maynard et al. 2003). A portion of PHD3 (EGLN3) is also located in the nucleus (Rantanen et al. 2008).
Inputs: HIF3A + O2 + 2OG
Outputs: SUCCA + HP-HIF3A + CO2
Compartment: cytosol
Enzyme or catalyst: PHD2,3:LIMD1,AJUBA,WTIP:VHL:EloB:EloC:CUL2:RBX1, peptidyl-proline 4-dioxygenase activity (active unit: PHD2,3)
Evidence (PubMed): 12538644, 12788921, 12615973, 18337469
Leads to: step 10

9. Cytosolic PHD2,3 hydroxylates proline residues on HIF1A
Proline hydroxylases PHD2 (EGLN1) and PHD3 (EGLN3) located in the cytosol (Metzen et al. 2003) hydroxylate HIF1A at proline-402 and proline-564 (Bruick and McKnight 2001, Jaakkola et al. 2001, Ivan et al. 2001, Ivan et al. 2002, Berra et al. 2003, Hirsila et al. 2003, Appelhoff et al. 2004, Tuckerman et al. 2004, Fedulova et al. 2007, Tian et al. 2011). A portion of PHD3 (EGLN3) is also located in the nucleus (Rantanen et al. 2008). PHD1, PHD2, and PHD3 are each contained in a complex with LIMD1 and VHL (Foxler et al. 2012).
PHD activity is competitively inhibited by succinate (Selak et al, 2005; Pollard et al, 2005; Koivunen et al, 2007).
Inputs: HIF1A + 2 O2 + 2 2OG
Outputs: 2xHP-HIF1A + 2 SUCCA + 2 CO2
Compartment: cytosol
Enzyme or catalyst: PHD2,3:LIMD1,AJUBA,WTIP:VHL:EloB:EloC:CUL2:RBX1, peptidyl-proline 4-dioxygenase activity (active unit: PHD2,3)
Evidence (PubMed): 12788921, 12351678, 17182618, 15987702, 17434750, 18337469, 12912907, 21335549, 11292862, 11598268, 15247232, 12615973, 15474027, 15652751, 22286099, 11292861
Leads to: step 10

10. Cytosolic VHL:EloB,C:CUL2:RBX1 binds hydroxyprolyl-HIF-alpha
VHL within the VHL:ElonginB:ElonginC:CUL2:RBX1 Complex binds HIF-alpha subunits that have hydroxylated proline residues (Cockman et al. 2000, Ohh et al. 2000, Tanimoto et al. 2000, Jaakkola et al. 2001, Ivan et al. 2001, Yu et al. 2001). VHL constitutively shuttles between the cytosol and nucleoplasm (Lewis and Roberts 2003) and though the VHL:HIF-alpha complex is predominantly nuclear, binding and degradation can occur in both the cytosol and the nucleus (Berra et al. 2001).
Inputs: hydroxyPro-HIF-alpha + PHD2,3:LIMD1,AJUBA,WTIP:VHL:EloB:EloC:CUL2:RBX1
Outputs: hydroxyPro-HIF-alpha:VHL:EloB,C:CUL2:RBX1:LIMD1,AJUBA,WTIP:PHD2,3
Compartment: cytosol
Where:
  hydroxyPro-HIF-alpha:VHL:EloB,C:CUL2:RBX1:LIMD1,AJUBA,WTIP:PHD2,3 = complex of hydroxyPro-HIF-alpha, PHD2,3:LIMD1,AJUBA,WTIP:VHL:EloB:EloC:CUL2:RBX1
Evidence (PubMed): 11504942, 10823831, 11358837, 10878807, 12821933, 10944113, 22286099, 11454738, 11292862, 11292861
Leads to: step 11

11. Cytosolic VBC complex ubiquitinylates hydroxyprolyl-HIF-alpha
VHL is an E3 ubiquitin ligase that conjugates ubiquitin to hydroxylated HIF-alpha (Iwai et al. 1999, Kamura et al. 2000, Ohh et al. 2000, Groulx and Lee 2002, Maynard et al. 2003). VHL is predominantly cytosolic and shuttles between the cytosol and the nucleus (Lee et al. 1999, Groulx and Lee 2002). Ubiquitination and degradation of HIF-alpha can occur in both the cytosol and the nucleus (Berra et al. 2001).
Inputs: UBE2D1,2,3:Ubiquitin + hydroxyPro-HIF-alpha:VHL:EloB,C:CUL2:RBX1:LIMD1,AJUBA,WTIP:PHD2,3
Outputs: ub-hydroxyPro-HIF-alpha:VHL:EloB:EloC:CUL2:RBX1:LIMD1,AJUBA,WTIF:PHD2,3 + UBE2D1,2,3
Compartment: cytosol
Enzyme or catalyst: hydroxyPro-HIF-alpha:VHL:EloB,C:CUL2:RBX1:LIMD1,AJUBA,WTIP:PHD2,3, ubiquitin-protein transferase activity (active unit: VHL) (EC 6.3.2.19)
Where:
  ub-hydroxyPro-HIF-alpha:VHL:EloB:EloC:CUL2:RBX1:LIMD1,AJUBA,WTIF:PHD2,3 = complex of PHD2,3:LIMD1,AJUBA,WTIP:VHL:EloB:EloC:CUL2:RBX1, ub-hydroxyPro-HIF-alpha
Evidence (PubMed): 12538644, 10878807, 9891082, 10535940, 22286099, 11454738, 10973499, 12101228
Leads to: step 12

12. Proteasome proteolyzes ub-HIF-alpha
Destruction of ubiquitinated HIF-alpha can occur in both the cytosol and nucleus (Berra et al. 2001). Upon reoxygenation of hypoxic cells HIF-alpha is ubiquitinated in the nucleus and transported to the cytosol in a complex with VHL:ElonginB:ElonginC:CUL2:RBX1 where it is destroyed (Groulx and Lee 2002, Jaakkola et al. 2001, Ivan et al. 2001)
Inputs: ub-hydroxyPro-HIF-alpha:VCB (with or without LIMD1)
Outputs: VBC complex (with or without LIMD1) + ubiquitin
Compartment: cytosol
Enzyme or catalyst: 26S proteasome, endopeptidase activity
Where:
  ub-hydroxyPro-HIF-alpha:VCB (with or without LIMD1) = any of ub-hydroxyPro-HIF-alpha:VHL:EloB:EloC:CUL2:RBX1, ub-hydroxyPro-HIF-alpha:VHL:EloB:EloC:CUL2:RBX1:LIMD1,AJUBA,WTIF:PHD2,3
  VBC complex (with or without LIMD1) = any of PHD2,3:LIMD1,AJUBA,WTIP:VHL:EloB:EloC:CUL2:RBX1, RBX1-CUL2-EloB,C-VHL
  ubiquitin = any of RPS27A(1-76), UBA52(1-76), UBB(1-76), UBB(77-152), UBB(153-228), UBC(1-76), UBC(77-152), UBC(153-228), UBC(229-304), UBC(305-380), UBC(381-456), UBC(457-532), UBC(533-608), UBC(609-684)
  26S proteasome = complex of 20S CP, 19S regulatory particle
  20S CP = complex of 2 20S CP inner ring, 2 20S CP outer ring
  20S CP inner ring = complex of PSMB3, PSMB7, PSMB5, PSMB6, PSMB4, PSMB2, PSMB1
  20S CP outer ring = complex of PSMA6, PSMA3, PSMA7, PSMA1, PSMA5, PSMA2, PSMA4
  19S regulatory particle = complex of 19S RP lid, 19S RP base
  19S RP lid = complex of PSMD8, LP2
  LP2 = complex of 19S RP Lid Module 1, 19S RP LP3
  19S RP Lid Module 1 = complex of PSMD11, RPN8:RPN5:RPN9:RPN11
  RPN8:RPN5:RPN9:RPN11 = complex of PSMD14, PSMD7, PSMD12, PSMD13
  19S RP LP3 = complex of PSMD6, PSMD3, SEM1
  19S RP base = complex of ADRM1, PSMD1, RPT5:RPT4, PSMC2:PSMC1:PSMD2, RPT3:RPT6
  RPT5:RPT4 = complex of PSMC6, PSMC3
  PSMC2:PSMC1:PSMD2 = complex of RPT1:RPT2, PSMD2
  RPT1:RPT2 = complex of PSMC1, PSMC2
  RPT3:RPT6 = complex of PSMC5, PSMC4
Evidence (PubMed): 11454738, 11292862, 12101228, 11292861

Members (53): ADRM1, AJUBA, CUL2, EGLN1, EGLN2, EGLN3, ELOB, ELOC, EPAS1, HIF1A, HIF3A, LIMD1, PSMA1, PSMA2, PSMA3, PSMA4, PSMA5, PSMA6, PSMA7, PSMB1, PSMB2, PSMB3, PSMB4, PSMB5, PSMB6, PSMB7, PSMC1, PSMC2, PSMC3, PSMC4, PSMC5, PSMC6, PSMD1, PSMD11, PSMD12, PSMD13, PSMD14, PSMD2, PSMD3, PSMD6, PSMD7, PSMD8, RBX1, RPS27A, SEM1, UBA52, UBB, UBC, UBE2D1, UBE2D2, UBE2D3, VHL, WTIP